Regulated entity: MPHOSPH9
Type: protein
Organism: Homo sapiens
Identifier: Q99550
Protein name: M-phase phosphoprotein 9

Curated causal relations that act on it:
- TTBK2 (Tau-tubulin kinase 2) down-regulates the quantity of MPHOSPH9 by phosphorylation.
  Evidence (PMID 30375385; Homo sapiens): Additionally, in vivo ubiquitin assays showed that expression of either the kinase-dead TTBK2 or the MPP9-S629 and S636-2A mutant significantly decreased the ubiquitination level of MPP9. Also, the S629A mutant almost abolished the phosphorylation of MPP9 by TTBK2 in the kinase assay in vitro, suggesting that S629 is the main site for MPP9 phosphorylation by TTBK2.
- FUS (RNA-binding protein FUS) represses the expression of MPHOSPH9 by post transcriptional regulation (indirect).
  Evidence (PMID 28515487; Mus musculus, spinal cord): This conclusion is also supported by the analysis of alternative splicing events in hFUS+/+; Smn+/− mice. As shown in Fig. 6b, the splicing of Dusp22, Mphosph9, Adarb1, hnRNP A2/B1, Gria4, Vps16, Atxn2 and Agrin, which are significantly affected in hFUS+/+ mice, is not further modified by SMN decrease